sodium arsenite (part 5 of 23)
Mus musculus, Comparative Toxicogenomics Database, MeSH C017947

- sodium arsenite inhibits the reaction [Dietary Fats results in decreased activity of CAT protein] (PMID 28283972)
- sodium arsenite promotes the reaction [Dietary Fats results in decreased activity of CAT protein] (PMID 29387111)
- [sodium arsenite results in increased abundance of Arsenic] promotes the reaction [[Sodium Fluoride results in increased abundance of Fluorides] which results in decreased activity of CAT protein] (PMID 35714946)
- [[sodium arsenite results in increased abundance of Arsenic] which co-treated with epigallocatechin gallate] results in decreased activity of CAT protein (PMID 33410021)
- [sodium arsenite results in increased abundance of Arsenic] which results in decreased activity of CAT protein (PMID 31350662, 33148380, 35714946)
- [sodium arsenite results in increased abundance of Arsenic] which results in increased activity of CAT protein (PMID 33410021)
- [Sodium Fluoride co-treated with sodium arsenite] results in decreased activity of CAT protein (PMID 21986897)
- [Sodium Fluoride results in increased abundance of Fluorides] promotes the reaction [[sodium arsenite results in increased abundance of Arsenic] which results in decreased activity of CAT protein] (PMID 35714946)
- Taurine inhibits the reaction [sodium arsenite results in decreased activity of CAT protein] (PMID 17624716)
- [Vitamin E co-treated with coenzyme Q10] inhibits the reaction [sodium arsenite results in decreased activity of CAT protein] (PMID 29948670)
- [sodium arsenate co-treated with sodium arsenite co-treated with monomethylarsonic acid co-treated with Cacodylic Acid] results in decreased expression of CATSPER4 mRNA (PMID 34876320)
- [sodium arsenate co-treated with sodium arsenite co-treated with monomethylarsonic acid co-treated with Cacodylic Acid] results in increased expression of CCDC122 mRNA (PMID 34876320)
- [sodium arsenate co-treated with sodium arsenite co-treated with monomethylarsonic acid co-treated with Cacodylic Acid] results in increased expression of CCDC162 mRNA (PMID 34876320)
- [sodium arsenate co-treated with sodium arsenite co-treated with monomethylarsonic acid co-treated with Cacodylic Acid] results in decreased expression of CCDC71L mRNA (PMID 34876320)
- [sodium arsenate co-treated with sodium arsenite co-treated with monomethylarsonic acid co-treated with Cacodylic Acid] results in increased expression of CCDC78 mRNA (PMID 34876320)
- [sodium arsenate co-treated with sodium arsenite co-treated with monomethylarsonic acid co-treated with Cacodylic Acid] results in increased expression of CCDC87 mRNA (PMID 34876320)
- [sodium arsenate co-treated with sodium arsenite co-treated with monomethylarsonic acid co-treated with Cacodylic Acid] results in increased expression of CCDC92B mRNA (PMID 34876320)
- [sodium arsenite results in increased abundance of Arsenic] which results in decreased expression of CCL19 mRNA (PMID 32045263)
- Cyclosporine affects the reaction [sodium arsenite affects the expression of CCL2 mRNA] (PMID 36557995)
- sodium arsenite promotes the reaction [Lipopolysaccharides results in increased expression of CCL2 mRNA] (PMID 30635848)
- [sodium arsenite results in increased abundance of Arsenic] which results in increased secretion of CCL2 protein (PMID 35777461)
- sodium arsenite results in increased expression of and results in increased secretion of CCL2 protein (PMID 35364107)
- [sodium arsenite results in increased abundance of Arsenic] which results in decreased expression of CCL21A mRNA (PMID 32045263)
- Taurodeoxycholic Acid inhibits the reaction [sodium arsenite results in decreased expression of CCL21A mRNA] (PMID 39232337)
- [sodium arsenate co-treated with sodium arsenite co-treated with monomethylarsonic acid co-treated with Cacodylic Acid] results in increased expression of CCL22 mRNA (PMID 34876320)
- Minocycline inhibits the reaction [[sodium arsenite results in increased abundance of Arsenic] which results in increased secretion of CCL3 protein] (PMID 35351628)
- [sodium arsenite results in increased abundance of Arsenic] which results in increased secretion of CCL3 protein (PMID 35351628, 35777461)
- [sodium arsenite results in increased abundance of Arsenic] which results in increased secretion of CCL4 protein (PMID 35777461)
- Minocycline inhibits the reaction [[sodium arsenite results in increased abundance of Arsenic] which results in increased secretion of CCL5 protein] (PMID 35351628)
- [sodium arsenite results in increased abundance of Arsenic] which results in increased secretion of CCL5 protein (PMID 35351628, 35777461)
- [sodium arsenite results in increased abundance of Arsenic] which results in decreased expression of CCL8 mRNA (PMID 32045263)
- [sodium arsenate co-treated with sodium arsenite co-treated with monomethylarsonic acid co-treated with Cacodylic Acid] results in decreased expression of CCN1 mRNA (PMID 34876320)
- [[sodium arsenite results in increased abundance of Arsenic] which co-treated with Dietary Fats] results in increased expression of CCN2 protein (PMID 31238026)
- [sodium arsenite results in increased abundance of Arsenic] which results in increased expression of CCN2 protein (PMID 31238026)
- sodium arsenite inhibits the reaction [PDK4 gene mutant form results in increased expression of CCNA2 protein] (PMID 28003426)
- [sodium arsenite co-treated with Tetradecanoylphorbol Acetate] results in increased expression of CCND1 mRNA (PMID 16368122)
- sodium arsenite inhibits the reaction [PDK4 gene mutant form results in increased expression of CCNE1 protein] (PMID 28003426)
- Taurodeoxycholic Acid inhibits the reaction [sodium arsenite results in increased expression of CCNJ mRNA] (PMID 39232337)
- [sodium arsenite results in increased abundance of Arsenic] which results in increased expression of CCR5 mRNA (PMID 30889423)
- [sodium arsenate co-treated with sodium arsenite co-treated with monomethylarsonic acid co-treated with Cacodylic Acid] results in increased expression of CCR6 mRNA (PMID 34876320)
- mitoquinone inhibits the reaction [sodium arsenite results in increased expression of CCR7 mRNA] (PMID 38653026)
- [sodium arsenate co-treated with sodium arsenite co-treated with monomethylarsonic acid co-treated with Cacodylic Acid] results in increased expression of CCR7 mRNA (PMID 34876320)
- [sodium arsenite results in increased abundance of Arsenic] inhibits the reaction [Lipopolysaccharides results in increased expression of CCR7 mRNA] (PMID 33049506)
- [sodium arsenite results in increased abundance of Arsenic] which results in decreased expression of CCR7 mRNA (PMID 33049506)
- [sodium arsenite results in increased abundance of Arsenic] which results in increased expression of CCR7 mRNA (PMID 30889423)
- [sodium arsenate co-treated with sodium arsenite co-treated with monomethylarsonic acid co-treated with Cacodylic Acid] results in increased expression of CD180 mRNA (PMID 34876320)
- [sodium arsenate co-treated with sodium arsenite co-treated with monomethylarsonic acid co-treated with Cacodylic Acid] results in increased expression of CD2 mRNA (PMID 34876320)
- CD200R1 protein affects the reaction [MIR129 mRNA affects the reaction [[sodium arsenite results in increased abundance of Arsenic] which results in increased secretion of IL6 protein]] (PMID 34952004)
- CD200R1 protein affects the reaction [MIR129 mRNA affects the reaction [[sodium arsenite results in increased abundance of Arsenic] which results in increased secretion of TNF protein]] (PMID 34952004)
- MIR129 mRNA affects the reaction [[sodium arsenite results in increased abundance of Arsenic] which results in decreased expression of CD200R1 protein] (PMID 34952004)
- [sodium arsenite results in increased abundance of Arsenic] promotes the reaction [MIR129 mRNA binds to CD200R1 mRNA] (PMID 34952004)
- [sodium arsenite results in increased abundance of Arsenic] which results in decreased expression of CD200R1 protein (PMID 34952004)
- [sodium arsenate co-treated with sodium arsenite co-treated with monomethylarsonic acid co-treated with Cacodylic Acid] results in increased expression of CD22 mRNA (PMID 34876320)
- [sodium arsenite results in increased abundance of Arsenic] which results in increased expression of CD274 protein (PMID 38101582)
- STAT3 protein affects the reaction [[sodium arsenite results in increased abundance of Arsenic] which results in increased expression of CD274 protein] (PMID 38101582)
- [sodium arsenate co-treated with sodium arsenite co-treated with monomethylarsonic acid co-treated with Cacodylic Acid] results in increased expression of CD28 mRNA (PMID 34876320)
- [bisphenol A co-treated with sodium arsenite] results in increased expression of CD36 mRNA (PMID 30208560)
- [sodium arsenate co-treated with sodium arsenite co-treated with monomethylarsonic acid co-treated with Cacodylic Acid] results in increased expression of CD37 mRNA (PMID 34876320)
- Curcumin inhibits the reaction [[sodium arsenite results in increased abundance of Arsenic] which results in increased expression of CD4 protein] (PMID 39750044)
- [sodium arsenite results in increased abundance of Arsenic] which results in increased expression of CD4 protein (PMID 39750044)
- [sodium arsenate co-treated with sodium arsenite co-treated with monomethylarsonic acid co-treated with Cacodylic Acid] results in increased expression of CD40 mRNA (PMID 34876320)
- [sodium arsenite results in increased abundance of Arsenic] inhibits the reaction [Lipopolysaccharides results in increased expression of CD40 mRNA] (PMID 33049506)
- [sodium arsenite results in increased abundance of Arsenic] inhibits the reaction [Lipopolysaccharides results in increased expression of CD40 protein] (PMID 33049506)
- [sodium arsenate co-treated with sodium arsenite co-treated with monomethylarsonic acid co-treated with Cacodylic Acid] results in increased expression of CD46 mRNA (PMID 34876320)
- [sodium arsenate co-treated with sodium arsenite co-treated with monomethylarsonic acid co-treated with Cacodylic Acid] results in increased expression of CD5 mRNA (PMID 34876320)
- [sodium arsenate co-treated with sodium arsenite co-treated with monomethylarsonic acid co-treated with Cacodylic Acid] results in increased expression of CD52 mRNA (PMID 34876320)
- [sodium arsenate co-treated with sodium arsenite co-treated with monomethylarsonic acid co-treated with Cacodylic Acid] results in increased expression of CD53 mRNA (PMID 34876320)
- [sodium arsenate co-treated with sodium arsenite co-treated with monomethylarsonic acid co-treated with Cacodylic Acid] results in increased expression of CD55OS mRNA (PMID 34876320)
- [sodium arsenate co-treated with sodium arsenite co-treated with monomethylarsonic acid co-treated with Cacodylic Acid] results in increased expression of CD6 mRNA (PMID 34876320)
- Minocycline affects the reaction [[sodium arsenite results in increased abundance of Arsenic] which results in increased expression of CD68 protein] (PMID 35351628)
- Minocycline inhibits the reaction [[sodium arsenite results in increased abundance of Arsenic] which results in increased expression of CD68 mRNA] (PMID 35351628)
- [sodium arsenite results in increased abundance of Arsenic] which results in increased expression of CD68 mRNA (PMID 35351628)
- [sodium arsenite results in increased abundance of Arsenic] which results in increased expression of CD68 protein (PMID 35351628, 35777461)
- [sodium arsenate co-treated with sodium arsenite co-treated with monomethylarsonic acid co-treated with Cacodylic Acid] results in increased expression of CD69 mRNA (PMID 34876320)
- sodium arsenite inhibits the reaction [Amino Acids, Peptides, and Proteins results in increased expression of CD69 protein] (PMID 17009048)
- [sodium arsenate co-treated with sodium arsenite co-treated with monomethylarsonic acid co-treated with Cacodylic Acid] results in increased expression of CD79A mRNA (PMID 34876320)
- [sodium arsenate co-treated with sodium arsenite co-treated with monomethylarsonic acid co-treated with Cacodylic Acid] results in increased expression of CD79B mRNA (PMID 34876320)
- [sodium arsenite results in increased abundance of Arsenic] inhibits the reaction [Lipopolysaccharides results in increased expression of CD80 mRNA] (PMID 33049506)
- [sodium arsenite results in increased abundance of Arsenic] inhibits the reaction [Lipopolysaccharides results in increased expression of CD80 protein] (PMID 33049506)
- [sodium arsenite results in increased abundance of Arsenic] which results in decreased expression of CD80 mRNA (PMID 33049506)
- [sodium arsenite results in increased abundance of Arsenic] which results in increased expression of CD80 mRNA (PMID 30889423)
- [sodium arsenite results in increased abundance of Arsenic] which results in decreased expression of CD81 mRNA (PMID 35378173, 38310360)
- [sodium arsenate co-treated with sodium arsenite co-treated with monomethylarsonic acid co-treated with Cacodylic Acid] results in increased expression of CD83 mRNA (PMID 34876320)
- [sodium arsenite results in increased abundance of Arsenic] inhibits the reaction [Lipopolysaccharides results in increased expression of CD83 mRNA] (PMID 33049506)
- [sodium arsenite results in increased abundance of Arsenic] inhibits the reaction [Lipopolysaccharides results in increased expression of CD83 protein] (PMID 33049506)
- [sodium arsenite results in increased abundance of Arsenic] which results in decreased expression of CD83 mRNA (PMID 33049506)
- [sodium arsenate co-treated with sodium arsenite co-treated with monomethylarsonic acid co-treated with Cacodylic Acid] results in increased expression of CD84 mRNA (PMID 34876320)
- Cyclosporine promotes the reaction [sodium arsenite results in increased expression of CD86 mRNA] (PMID 38653026)
- mitoquinone inhibits the reaction [sodium arsenite results in increased expression of CD86 mRNA] (PMID 38653026)
- [sodium arsenate co-treated with sodium arsenite co-treated with monomethylarsonic acid co-treated with Cacodylic Acid] results in increased expression of CD86 mRNA (PMID 34876320)
- [sodium arsenite results in increased abundance of Arsenic] inhibits the reaction [Lipopolysaccharides results in increased expression of CD86 mRNA] (PMID 33049506)
- [sodium arsenite results in increased abundance of Arsenic] inhibits the reaction [Lipopolysaccharides results in increased expression of CD86 protein] (PMID 33049506)
- [sodium arsenite results in increased abundance of Arsenic] which results in increased expression of CD86 mRNA (PMID 30889423, 35777461)
- Curcumin inhibits the reaction [[sodium arsenite results in increased abundance of Arsenic] which results in increased expression of CD8A protein] (PMID 39750044)
- [sodium arsenite results in increased abundance of Arsenic] which results in increased expression of CD8A protein (PMID 39750044)
- [sodium arsenate co-treated with sodium arsenite co-treated with monomethylarsonic acid co-treated with Cacodylic Acid] results in decreased expression of CDC42EP2 mRNA (PMID 34876320)
- Melatonin inhibits the reaction [sodium arsenite results in decreased expression of CDH1 protein] (PMID 39096306)
- sodium arsenite results in decreased expression of and results in increased phosphorylation of CDK1 protein (PMID 30278210)
- SB 203580 inhibits the reaction [sodium arsenite results in decreased activity of CDK2 protein] (PMID 11807808)
- sodium arsenite promotes the reaction [CDKN1A protein binds to and results in decreased activity of CDK2 protein] (PMID 11807808)
- [sodium arsenate co-treated with sodium arsenite co-treated with monomethylarsonic acid co-treated with Cacodylic Acid] results in decreased expression of CDK3 mRNA (PMID 34876320)
- Folic Acid inhibits the reaction [sodium arsenite results in decreased phosphorylation of CDK4 protein] (PMID 39720976)
- Plant Extracts inhibits the reaction [sodium arsenite results in decreased expression of CDK4 protein] (PMID 27723467)
- Folic Acid inhibits the reaction [sodium arsenite results in decreased phosphorylation of CDK6 protein] (PMID 39720976)
- [sodium arsenate co-treated with sodium arsenite co-treated with monomethylarsonic acid co-treated with Cacodylic Acid] results in increased expression of CDKL1 mRNA (PMID 34876320)
- Folic Acid inhibits the reaction [sodium arsenite results in increased expression of CDKN1A protein] (PMID 39720976)
- Plant Extracts inhibits the reaction [sodium arsenite results in increased expression of CDKN1A protein] (PMID 27723467)
- SB 203580 inhibits the reaction [sodium arsenite results in increased expression of CDKN1A protein] (PMID 11807808)
- Sorafenib inhibits the reaction [sodium arsenite results in increased expression of CDKN1A protein] (PMID 39720976)
- Sorafenib promotes the reaction [Folic Acid inhibits the reaction [sodium arsenite results in increased expression of CDKN1A protein]] (PMID 39720976)
- TRP73 protein affects the reaction [sodium arsenite results in increased expression of CDKN1A mRNA] (PMID 20477944)
- 4-(4-fluorophenyl)-2-(4-hydroxyphenyl)-5-(4-pyridyl)imidazole affects the reaction [[CDKN1B protein affects the susceptibility to [sodium arsenite results in increased abundance of arsenite]] which affects the expression of PTGS2 protein] (PMID 23639288)
- 4-(4-fluorophenyl)-2-(4-hydroxyphenyl)-5-(4-pyridyl)imidazole affects the reaction [[CDKN1B protein affects the susceptibility to [sodium arsenite results in increased abundance of arsenite]] which affects the phosphorylation of CREB1 protein] (PMID 23639288)
- CDKN1B protein affects the reaction [[sodium arsenite results in increased abundance of arsenite] which results in increased expression of PTGS2 protein] (PMID 23639288)
- CDKN1B protein affects the reaction [sodium arsenite results in increased cleavage of PARP1 protein] (PMID 20566634)
- CDKN1B protein affects the reaction [sodium arsenite results in increased phosphorylation of JUN protein] (PMID 20566634)
- CDKN1B protein affects the reaction [sodium arsenite results in increased phosphorylation of MAPK8 protein] (PMID 20566634)
- CDKN1B protein affects the reaction [sodium arsenite results in increased phosphorylation of MAPK9 protein] (PMID 20566634)
- CDKN1B protein affects the susceptibility to [sodium arsenite results in increased abundance of arsenite] (PMID 23639288)
- [CDKN1B protein affects the susceptibility to [sodium arsenite results in increased abundance of arsenite]] which affects the expression of PTGS2 mRNA (PMID 23639288)
- [CDKN1B protein affects the susceptibility to [sodium arsenite results in increased abundance of arsenite]] which affects the expression of PTGS2 protein (PMID 23639288)
- [CDKN1B protein affects the susceptibility to [sodium arsenite results in increased abundance of arsenite]] which affects the phosphorylation of CREB1 protein (PMID 23639288)
- [CDKN1B protein affects the susceptibility to [sodium arsenite results in increased abundance of arsenite]] which affects the phosphorylation of MAPK1 protein (PMID 23639288)
- [CDKN1B protein affects the susceptibility to [sodium arsenite results in increased abundance of arsenite]] which affects the phosphorylation of MAPK3 protein (PMID 23639288)
- CDKN1B protein inhibits the reaction [sodium arsenite results in increased activity of MAP2K4 protein] (PMID 20566634)
- CDKN1B protein inhibits the reaction [sodium arsenite results in increased expression of HSPA1A mRNA] (PMID 20566634)
- CDKN1B protein inhibits the reaction [sodium arsenite results in increased expression of HSPA1A protein] (PMID 20566634)
- CDKN1B protein inhibits the reaction [sodium arsenite results in increased expression of HSPB1 mRNA] (PMID 20566634)
- CDKN1B protein inhibits the reaction [sodium arsenite results in increased expression of HSPB1 protein] (PMID 20566634)
- CREB1 protein affects the reaction [[CDKN1B protein affects the susceptibility to [sodium arsenite results in increased abundance of arsenite]] which affects the expression of PTGS2 mRNA] (PMID 23639288)
- CREB1 protein affects the reaction [[CDKN1B protein affects the susceptibility to [sodium arsenite results in increased abundance of arsenite]] which affects the expression of PTGS2 protein] (PMID 23639288)
- [sodium arsenite results in increased abundance of arsenite] affects the reaction [CDKN1B protein affects the expression of PTGS2 mRNA] (PMID 23639288)
- CDKN2A mutant form inhibits the reaction [sodium arsenite results in increased expression of and affects the localization of RBL2 protein] (PMID 23890198)
- [sodium arsenite co-treated with Tetradecanoylphorbol Acetate] results in increased expression of CDKN2A mRNA (PMID 16368122)
- sodium arsenite promotes the reaction [EHMT2 protein binds to CDKN2A promoter] (PMID 22733434)
- Palmitic Acid promotes the reaction [[sodium arsenite co-treated with 1-Methyl-3-isobutylxanthine co-treated with Dexamethasone co-treated with INS1 protein] results in decreased expression of CEBPA mRNA] (PMID 34968464)
- Palmitic Acid promotes the reaction [sodium arsenite results in decreased expression of CEBPA mRNA] (PMID 34968464)
- [sodium arsenite co-treated with 1-Methyl-3-isobutylxanthine co-treated with Dexamethasone co-treated with INS1 protein] results in decreased expression of CEBPA mRNA (PMID 34968464)
- sodium arsenite inhibits the reaction [[INS1 protein co-treated with Dexamethasone] results in increased expression of CEBPA mRNA] (PMID 11812925)
- sodium arsenite promotes the reaction [[Palmitic Acid co-treated with 1-Methyl-3-isobutylxanthine co-treated with Dexamethasone co-treated with INS1 protein] results in decreased expression of CEBPA mRNA] (PMID 34968464)
- [sodium arsenate co-treated with sodium arsenite co-treated with monomethylarsonic acid co-treated with Cacodylic Acid] results in increased expression of CECR2 mRNA (PMID 34876320)
- [sodium arsenite results in increased abundance of Arsenic] which results in decreased secretion of CEP162 protein (PMID 37527016)
- NFE2L2 protein affects the reaction [sodium arsenite results in increased expression of CES1D mRNA] (PMID 33933676)
- SQSTM1 protein affects the reaction [sodium arsenite results in increased expression of CES1D mRNA] (PMID 33933676)
- NFE2L2 protein affects the reaction [sodium arsenite results in increased expression of CES1F mRNA] (PMID 33933676)
- SQSTM1 protein affects the reaction [sodium arsenite results in increased expression of CES1F mRNA] (PMID 33933676)
- NFE2L2 protein affects the reaction [sodium arsenite results in increased expression of CES1G mRNA] (PMID 33933676)
- SQSTM1 protein affects the reaction [sodium arsenite results in increased expression of CES1G mRNA] (PMID 33933676)
- [sodium arsenate co-treated with sodium arsenite co-treated with monomethylarsonic acid co-treated with Cacodylic Acid] results in increased expression of CES2F mRNA (PMID 34876320)
- [sodium arsenate co-treated with sodium arsenite co-treated with monomethylarsonic acid co-treated with Cacodylic Acid] results in increased expression of CES2G mRNA (PMID 34876320)
- [sodium arsenate co-treated with sodium arsenite co-treated with monomethylarsonic acid co-treated with Cacodylic Acid] results in increased expression of CFAP47 mRNA (PMID 34876320)
- CHAC1 protein promotes the reaction [sodium arsenite results in decreased expression of GPX4 protein] (PMID 39667319)
- CHAC1 protein promotes the reaction [sodium arsenite results in increased expression of PTGS2 protein] (PMID 39667319)
- METTL3 promotes the reaction [sodium arsenite results in increased degradation of CHAC1 mRNA] (PMID 39667319)
- sodium arsenite inhibits the reaction [METTL3 protein binds to CHAC1 protein] (PMID 39667319)
- [sodium arsenite inhibits the reaction [METTL3 protein binds to CHAC1 protein]] which results in decreased methylation of CHAC1 mRNA (PMID 39667319, 39667319)
- sodium arsenite inhibits the reaction [YTHDF2 protein binds to CHAC1 protein] (PMID 39667319)
- [sodium arsenate co-treated with sodium arsenite co-treated with monomethylarsonic acid co-treated with Cacodylic Acid] results in decreased expression of CHAD mRNA (PMID 34876320)
- CHEK2 protein affects the reaction [sodium arsenite results in decreased expression of HSP90AB1 mRNA] (PMID 18996350)
- CHEK2 protein affects the reaction [sodium arsenite results in increased phosphorylation of TRP53 protein] (PMID 18996350)
- [sodium arsenate co-treated with sodium arsenite co-treated with monomethylarsonic acid co-treated with Cacodylic Acid] results in decreased expression of CHORDC1 mRNA (PMID 34876320)
- salvin inhibits the reaction [sodium arsenite results in decreased expression of CHP2 mRNA] (PMID 35202923)
- [sodium arsenate co-treated with sodium arsenite co-treated with monomethylarsonic acid co-treated with Cacodylic Acid] results in decreased expression of CHRNA9 mRNA (PMID 34876320)
- [sodium arsenate co-treated with sodium arsenite co-treated with monomethylarsonic acid co-treated with Cacodylic Acid] results in increased expression of CHST3 mRNA (PMID 34876320)
- [TRP53 gene mutant form affects the susceptibility to sodium arsenite] which results in decreased phosphorylation of CHUK protein (PMID 29944914)
- [sodium arsenate co-treated with sodium arsenite co-treated with monomethylarsonic acid co-treated with Cacodylic Acid] results in increased expression of CIART mRNA (PMID 34876320)
- [sodium arsenate co-treated with sodium arsenite co-treated with monomethylarsonic acid co-treated with Cacodylic Acid] results in increased expression of CIITA mRNA (PMID 34876320)
- [sodium arsenate co-treated with sodium arsenite co-treated with monomethylarsonic acid co-treated with Cacodylic Acid] results in increased expression of CILP mRNA (PMID 34876320)
- [sodium arsenate co-treated with sodium arsenite co-treated with monomethylarsonic acid co-treated with Cacodylic Acid] results in increased expression of CIRBP mRNA (PMID 34876320)
- [sodium arsenate co-treated with sodium arsenite co-treated with monomethylarsonic acid co-treated with Cacodylic Acid] results in decreased expression of CLCA3A2 mRNA (PMID 34876320)
- [sodium arsenate co-treated with sodium arsenite co-treated with monomethylarsonic acid co-treated with Cacodylic Acid] results in increased expression of CLCA4B mRNA (PMID 34876320)
- [sodium arsenate co-treated with sodium arsenite co-treated with monomethylarsonic acid co-treated with Cacodylic Acid] results in increased expression of CLCF1 mRNA (PMID 34876320)
- 2-methyl-2H-pyrazole-3-carboxylic acid (2-methyl-4-o-tolylazophenyl)amide inhibits the reaction [sodium arsenite promotes the reaction [deoxynivalenol results in decreased expression of CLDN1 mRNA]] (PMID 35381244)
- 2-methyl-2H-pyrazole-3-carboxylic acid (2-methyl-4-o-tolylazophenyl)amide promotes the reaction [sodium arsenite promotes the reaction [deoxynivalenol results in decreased expression of CLDN1 protein]] (PMID 35381244)
- 6-formylindolo(3,2-b)carbazole inhibits the reaction [sodium arsenite promotes the reaction [deoxynivalenol results in decreased expression of CLDN1 mRNA]] (PMID 35381244)
- 6-formylindolo(3,2-b)carbazole inhibits the reaction [sodium arsenite promotes the reaction [deoxynivalenol results in decreased expression of CLDN1 protein]] (PMID 35381244)
- ferulic acid inhibits the reaction [[sodium arsenite results in increased abundance of Arsenic] which results in decreased expression of CLDN1 protein] (PMID 38881217)
- sodium arsenite promotes the reaction [deoxynivalenol results in decreased expression of CLDN1 mRNA] (PMID 35381244)
- sodium arsenite promotes the reaction [deoxynivalenol results in decreased expression of CLDN1 protein] (PMID 35381244)
- [sodium arsenite results in increased abundance of Arsenic] which results in decreased expression of CLDN1 protein (PMID 38881217)
- Curcumin inhibits the reaction [[sodium arsenite results in increased abundance of Arsenic] which results in decreased expression of CLDN5 protein] (PMID 39750044)
- [sodium arsenite results in increased abundance of Arsenic] which results in decreased expression of CLDN5 protein (PMID 39750044)
- salvin inhibits the reaction [sodium arsenite results in decreased expression of CLEC14A mRNA] (PMID 35202923)
- [sodium arsenate co-treated with sodium arsenite co-treated with monomethylarsonic acid co-treated with Cacodylic Acid] results in decreased expression of CLEC2E mRNA (PMID 34876320)
- [sodium arsenate co-treated with sodium arsenite co-treated with monomethylarsonic acid co-treated with Cacodylic Acid] results in increased expression of CLEC2I mRNA (PMID 34876320)
- [sodium arsenate co-treated with sodium arsenite co-treated with monomethylarsonic acid co-treated with Cacodylic Acid] results in increased expression of CLEC7A mRNA (PMID 34876320)
- [sodium arsenate co-treated with sodium arsenite co-treated with monomethylarsonic acid co-treated with Cacodylic Acid] results in increased expression of CLU mRNA (PMID 34876320)
- [sodium arsenate co-treated with sodium arsenite co-treated with monomethylarsonic acid co-treated with Cacodylic Acid] results in increased expression of CNR2 mRNA (PMID 34876320)
